MNXR202339: reaction in the MetaNetX namespace

Reaction: (9Z,12Z,15Z)-octadecatrienoate + H2O = (10S)-hydroxy-(12Z,15Z)-octadecadienoate
Mass and charge balanced.

The same reaction in each source database:
- Rhea 75771: (9Z,12Z,15Z)-octadecatrienoate + H2O = (10S)-hydroxy-(12Z,15Z)-octadecadienoate
- Rhea 76607: (9Z,12Z,15Z)-octadecatrienoate + H2O = (12Z,15Z)-10-hydroxyoctadecadienoate
